Organism: Ralstonia nicotianae (strain ATCC BAA-1114 / GMI1000) (Ralstonia solanacearum)

Sub-pathway: iminoaspartate from L-aspartate (dehydrogenase route)
Step 1 of 1: L-aspartate dehydrogenase, gene nadX (RSp0722), UniProt Q8XRV9, EC 1.4.1.21
  L-aspartate + NADP(+) + H2O = oxaloacetate + NH4(+) + NADPH + H(+) [RHEA:11784]
  L-aspartate + NAD(+) + H2O = oxaloacetate + NH4(+) + NADH + H(+) [RHEA:11788]
  Evidence for the pathway: by sequence model

Sub-pathway: iminoaspartate from L-aspartate (oxidase route)
Step 1 of 1: L-aspartate oxidase 1, gene nadB1 (RSc2447), UniProt Q8XWM7, EC 1.4.3.16
  L-aspartate + O2 => iminosuccinate + H2O2 [RHEA:25876]
  Cofactors: FAD
  Location: Cytoplasm
  Evidence for the pathway: by similarity
Step 1 of 1: L-aspartate oxidase 2, gene nadB2 (RSp1263), UniProt Q8XQG4, EC 1.4.3.16
  L-aspartate + O2 => iminosuccinate + H2O2 [RHEA:25876]
  Cofactors: FAD
  Location: Cytoplasm
  Evidence for the pathway: by similarity

Sub-pathway: nicotinate D-ribonucleotide from nicotinate
Step 1 of 1: Nicotinate phosphoribosyltransferase, gene pncB (RSc1031), UniProt Q8Y0L2, EC 6.3.4.21
  5-phospho-alpha-D-ribose 1-diphosphate + nicotinate + ATP + H2O = nicotinate beta-D-ribonucleotide + ADP + phosphate + diphosphate [RHEA:36163]
  Evidence for the pathway: by sequence model

Sub-pathway: quinolinate from iminoaspartate
Step 1 of 1: Quinolinate synthase, gene nadA (RSc2449), UniProt Q8XWM5, EC 2.5.1.72
  iminosuccinate + dihydroxyacetone phosphate => quinolinate + phosphate + 2 H2O + H(+) [RHEA:25888]
  Cofactors: [4Fe-4S] cluster
  Location: Cytoplasm
  Function: Catalyzes the condensation of iminoaspartate with dihydroxyacetone phosphate to form quinolinate.
  Evidence for the pathway: by sequence model

Pathway: NAD(+) biosynthesis (cofactor biosynthesis) in Ralstonia nicotianae (strain ATCC BAA-1114 / GMI1000) (Ralstonia solanacearum).
